DUMP biosynthesis in Chromohalobacter israelensis (strain ATCC BAA-138 / DSM 3043 / CIP 106854 / NCIMB 13768 / 1H11) (Chromohalobacter salexigens)

Class: Pyrimidine metabolism

Sub-pathway: dUMP from dCTP (dUTP route)
Step 1 of 2: dCTP deaminase, gene dcd (Csal_2114), UniProt Q1QVP3, EC 3.5.4.13
  dCTP + H2O + H(+) = dUTP + NH4(+) [RHEA:22680]
  Evidence for the pathway: by sequence model
